adenosine deoxyribonucleotides de novo biosynthesis II (MetaCyc pathway; reactions matched in BKMS-react)

- ribonucleoside-diphosphate reductase (EC 1.17.4.1) [Homo sapiens RRM1, RRM2B, RRM2; Mus musculus Rrm1, Rrm2b, Rrm2; Saccharomyces cerevisiae S288C RNR1, RNR2, RNR3, RNR4; Escherichia coli K-12 nrdA, nrdB, nrdE, nrdF; Arabidopsis thaliana RNR2B, RNR1, RNR2A, TSO2; Bacillus subtilis subsp. subtilis str. 168 nrdEB, nrdE, nrdF, yosP]; ribonucleoside-triphosphate reductase (thioredoxin) (EC 1.17.4.2): ADP + reduced thioredoxin = dADP + oxidized thioredoxin + H2O
   note: natural substrates, generic
   ids: KEGG R02017; MetaCyc ADPREDUCT-RXN; BRENDA BS287791
- ribonucleoside-triphosphate reductase (formate) (EC 1.1.98.6) [Escherichia coli K-12 nrdD]: ATP + formate = dATP + CO2 + H2O
   note: natural substrates
   ids: MetaCyc RXN0-745; BRENDA BS439175
- ribonucleoside-diphosphate reductase (EC 1.17.4.1) [Homo sapiens RRM1, RRM2B, RRM2; Mus musculus Rrm1, Rrm2b, Rrm2; Saccharomyces cerevisiae S288C RNR1, RNR2, RNR3, RNR4; Escherichia coli K-12 nrdA, nrdB, nrdE, nrdF; Arabidopsis thaliana RNR2B, RNR1, RNR2A, TSO2; Bacillus subtilis subsp. subtilis str. 168 nrdEB, nrdE, nrdF, yosP]: dADP + oxidized NrdH glutaredoxin-like protein + H2O = ADP + reduced NrdH glutaredoxin-like protein
   note: natural substrates, generic, protein
   ids: MetaCyc RXN0-747
- nucleoside-diphosphate kinase (EC 2.7.4.6) [Homo sapiens CMPK2, AK1, AK4, AK5, AK7, AK8, AK9, CMPK1, NME6, NME1, NME2, NME3; Mus musculus Cmpk2, Ak1, Ak4, Ak5, Ak7, Ak8, Ak9, Cmpk1, Nme6, Nme1, Nme2, Nme3; Saccharomyces cerevisiae S288C YNK1; Escherichia coli K-12 ndk; Arabidopsis thaliana NDK1, NDPK2, NDPK3, NDK4, At1g17410; Bacillus subtilis subsp. subtilis str. 168 ndk]: ATP + dADP = ADP + dATP
   note: natural substrates
   ids: KEGG R01137; MetaCyc DADPKIN-RXN; BRENDA BS358239
Gene names in square brackets are Swiss-Prot proteins with that EC number.